iSynCJ816: Cholesterol metabolism
Organism: Synechocystis sp. PCC 6803
1 reaction and 1 gene.
The model file names no subsystems; reactions are grouped by the subsystem or pathway that their identifiers have in BiGG, VMH, KEGG or MetaCyc, so a group may be only a fragment of its pathway.

1. Farnesyltranstransferase (FRTT), EC 2.5.1.29
   Farnesyl diphosphate + Isopentenyl diphosphate -> Geranylgeranyl diphosphate C20H33O7P2 + Diphosphate  (cytosol)
   Genes: SGL_RS02445